Pathway figure: Galactose metabolism, glycosylation and inflammatory cascades in galactosaemia
Paper: Fertility in classical galactosaemia, a study of N-glycan, hormonal and inflammatory gene interactions. Hugh-Owen Colhoun, et al. Orphanet J Rare Dis. 2018;13:164. PMC6146524, Fig. 4
Candidate Homo sapiens genes, from OCR of the figure and alias matching: GALT, GLC1P, UGP2, GALE, MGAT3, ALG9, FUT8, ANXA1, ICAM1, LEPR, LEP, UGDH

Caption: Galactose metabolism, glycosylation and inflammatory cascades in galactosaemia. a In galactosaemia, the Leloir pathway is disrupted with the absence of GALT, leading to an increase of Gal-1-P and disruption of UDP-hexose turnover. b Increased Gal-1-P levels may lead to cellular toxicity and ER stress, with competitive inhibition of glycosyltransferases and inhibition of UDP-hexose pyrophosphorylases. T [, –]. Disrupted glycosylation may lead to an upregulation of glycan synthesis genes. Abnormal glycosylation of IgG may lead to an activated immune conformation [] and increased expression of anti-inflammatory genes. Leptin expression, influenced by abnormal glycosylation, cross signals with the HPG axis and gonadal function [, ]
